alpha1,6-D mannobiose (cpd24095) in ModelSEED biochemistry

formula C12H22O11, charge 0; SMILES OC[C@H]1O[C@H](OC[C@H]2OC(O)[C@@H](O)[C@@H](O)[C@@H]2O)[C@@H](O)[C@@H](O)[C@@H]1O; InChIKey DLRVVLDZNNYCBX-FZFXURTHSA-N

MetaCyc CPD-13935

Formed in:
- H2O + 16-alpha-D-Mannosyloligosaccharides <=> alpha-D-Mannose + alpha1,6-D mannobiose (rxn17893, EC 3.2.1.101)
- H2O + CPD-7263 <=> alpha1,6-D mannobiose + CPD-7265 (rxn41516, EC 3.2.1.152)